Candidate Homo sapiens genes, from OCR of the figure and alias matching: TRPV4, PIEZO2, TRPV1, TRPA1, RHOA, RAC1, CDC42

Caption: Multilevel force biology pathway of mechanical stimulation
Paper: Mechanical cues as immunomodulators in neuroinflammation-driven spinal sensitization: analgesic mechanisms and therapeutic strategies. Li-ya Tang, et al. Front Immunol. 2026 Apr 30;17(NA). PMC13171389, F2
Pathway figure: Mechanical cues as immunomodulators in neuroinflammation-driven spinal sensitization: analgesic mechanisms and therapeutic strategies
